MNXR113314: (3S)-2,3-epoxy-2,3-dihydrosqualene mutase (cyclizing, baruol-forming)

Reaction: baruol = (S)-2,3-epoxysqualene
Mass and charge balanced.
Compounds:
- baruol (MNXM5632; chebi:63712), C30H50O, charge 0, SMILES CC(C)=CCC[C@]1(C)CC[C@]2(C)[C@H]3CC=C4[C@@H](CC[C@H](O)C4(C)C)[C@]3(C)CC[C@@]2(C)C1
- (S)-2,3-epoxysqualene (MNXM727928; chebi:15441), C30H50O, charge 0, SMILES CC(C)=CCC/C(C)=C/CC/C(C)=C/CC/C=C(\C)CC/C=C(\C)CC[C@@H]1OC1(C)C
EC numbers: 5.4.99.57 (baruol synthase)

The same reaction in each source database:
- KEGG R09917 ((3S)-2,3-epoxy-2,3-dihydrosqualene mutase (cyclizing, baruol-forming)): (S)-2,3-Epoxysqualene <=> Baruol
- MetaCyc RXN-9685: (3S)-2,3-epoxy-2,3-dihydrosqualene => baruol
- Rhea 31987: (S)-2,3-epoxysqualene = baruol
- ModelSEED rxn16755 ((3S)-2,3-epoxy-2,3-dihydrosqualene mutase (cyclizing, baruol-forming); R09917; baruol synthase): Squalene 2,3-oxide = Baruol
